Phenylpropanoid biosynthesis in Oryza sativa subsp. japonica (Rice)

Class: Aromatic compound metabolism

Member: Probable cinnamyl alcohol dehydrogenase 1, gene CAD1 (Os10g0194200), UniProt Q8H859, EC 1.1.1.195
  (E)-cinnamaldehyde + NADPH + H(+) => (E)-cinnamyl alcohol + NADP(+) [RHEA:10392]
  (E)-coniferaldehyde + NADPH + H(+) => (E)-coniferol + NADP(+) [RHEA:22444]
  (E)-sinapaldehyde + NADPH + H(+) => (E)-sinapyl alcohol + NADP(+) [RHEA:45704]
  (E)-4-coumaraldehyde + NADPH + H(+) => (E)-4-coumaroyl alcohol + NADP(+) [RHEA:45724]
  (E)-caffeyl aldehyde + NADPH + H(+) => (E)-caffeyl alcohol + NADP(+) [RHEA:45728]
  Cofactors: Zn(2+)
  Function: Involved in lignin biosynthesis. Catalyzes the final step specific for the production of lignin monomers. Catalyzes the NADPH-dependent reduction of coniferaldehyde, 5-hydroxyconiferaldehyde, sinapaldehyde, 4-coumaraldehyde and caffeyl aldehyde to their respective alcohols.
  Evidence for the pathway: by similarity
Member: Cinnamyl alcohol dehydrogenase 2, gene CAD2 (Os02g0187800), UniProt Q6ZHS4, EC 1.1.1.195
  (E)-cinnamaldehyde + NADPH + H(+) => (E)-cinnamyl alcohol + NADP(+) [RHEA:10392] PMID:16443696
  (E)-coniferaldehyde + NADPH + H(+) => (E)-coniferol + NADP(+) [RHEA:22444] PMID:16443696
  (E)-sinapaldehyde + NADPH + H(+) => (E)-sinapyl alcohol + NADP(+) [RHEA:45704] PMID:16443696
  (E)-4-coumaraldehyde + NADPH + H(+) => (E)-4-coumaroyl alcohol + NADP(+) [RHEA:45724] PMID:16443696
  (E)-caffeyl aldehyde + NADPH + H(+) => (E)-caffeyl alcohol + NADP(+) [RHEA:45728] PMID:16443696
  Cofactors: Zn(2+)
  Evidence for the pathway: experimental (PMID:16443696)
Member: Probable cinnamyl alcohol dehydrogenase 3, gene CAD3 (Os10g0430200), UniProt Q337Y2, EC 1.1.1.195
  (E)-cinnamaldehyde + NADPH + H(+) => (E)-cinnamyl alcohol + NADP(+) [RHEA:10392]
  (E)-coniferaldehyde + NADPH + H(+) => (E)-coniferol + NADP(+) [RHEA:22444]
  (E)-sinapaldehyde + NADPH + H(+) => (E)-sinapyl alcohol + NADP(+) [RHEA:45704]
  (E)-4-coumaraldehyde + NADPH + H(+) => (E)-4-coumaroyl alcohol + NADP(+) [RHEA:45724]
  (E)-caffeyl aldehyde + NADPH + H(+) => (E)-caffeyl alcohol + NADP(+) [RHEA:45728]
  Cofactors: Zn(2+)
  Function: Involved in lignin biosynthesis. Catalyzes the final step specific for the production of lignin monomers. Catalyzes the NADPH-dependent reduction of coniferaldehyde, 5-hydroxyconiferaldehyde, sinapaldehyde, 4-coumaraldehyde and caffeyl aldehyde to their respective alcohols.
  Evidence for the pathway: by similarity
Member: Putative cinnamyl alcohol dehydrogenase 4, gene CAD4 (Os11g0622800), UniProt Q2R114, EC 1.1.1.195
  (E)-cinnamaldehyde + NADPH + H(+) => (E)-cinnamyl alcohol + NADP(+) [RHEA:10392]
  (E)-coniferaldehyde + NADPH + H(+) => (E)-coniferol + NADP(+) [RHEA:22444]
  (E)-sinapaldehyde + NADPH + H(+) => (E)-sinapyl alcohol + NADP(+) [RHEA:45704]
  (E)-4-coumaraldehyde + NADPH + H(+) => (E)-4-coumaroyl alcohol + NADP(+) [RHEA:45724]
  (E)-caffeyl aldehyde + NADPH + H(+) => (E)-caffeyl alcohol + NADP(+) [RHEA:45728]
  Cofactors: Zn(2+)
  Evidence for the pathway: by similarity
Member: Probable cinnamyl alcohol dehydrogenase 5, gene CAD5 (Os08g0270400), UniProt Q0J6T3, EC 1.1.1.195
  (E)-cinnamaldehyde + NADPH + H(+) => (E)-cinnamyl alcohol + NADP(+) [RHEA:10392]
  (E)-coniferaldehyde + NADPH + H(+) => (E)-coniferol + NADP(+) [RHEA:22444]
  (E)-sinapaldehyde + NADPH + H(+) => (E)-sinapyl alcohol + NADP(+) [RHEA:45704]
  (E)-4-coumaraldehyde + NADPH + H(+) => (E)-4-coumaroyl alcohol + NADP(+) [RHEA:45724]
  (E)-caffeyl aldehyde + NADPH + H(+) => (E)-caffeyl alcohol + NADP(+) [RHEA:45728]
  Cofactors: Zn(2+)
  Function: Involved in lignin biosynthesis. Catalyzes the final step specific for the production of lignin monomers. Catalyzes the NADPH-dependent reduction of coniferaldehyde, 5-hydroxyconiferaldehyde, sinapaldehyde, 4-coumaraldehyde and caffeyl aldehyde to their respective alcohols.
  Evidence for the pathway: by similarity
Member: Probable cinnamyl alcohol dehydrogenase 6, gene CAD6 (Os04g0229100), UniProt Q7XWU3, EC 1.1.1.195
  (E)-cinnamaldehyde + NADPH + H(+) => (E)-cinnamyl alcohol + NADP(+) [RHEA:10392]
  (E)-coniferaldehyde + NADPH + H(+) => (E)-coniferol + NADP(+) [RHEA:22444]
  (E)-sinapaldehyde + NADPH + H(+) => (E)-sinapyl alcohol + NADP(+) [RHEA:45704]
  (E)-4-coumaraldehyde + NADPH + H(+) => (E)-4-coumaroyl alcohol + NADP(+) [RHEA:45724]
  (E)-caffeyl aldehyde + NADPH + H(+) => (E)-caffeyl alcohol + NADP(+) [RHEA:45728]
  Cofactors: Zn(2+)
  Evidence for the pathway: by similarity
Member: Cinnamyl alcohol dehydrogenase 7, gene CAD7 (Os04g0612700), UniProt Q0JA75, EC 1.1.1.195
  (E)-cinnamaldehyde + NADPH + H(+) => (E)-cinnamyl alcohol + NADP(+) [RHEA:10392] PMID:19116760
  (E)-coniferaldehyde + NADPH + H(+) => (E)-coniferol + NADP(+) [RHEA:22444] PMID:19116760
  (E)-sinapaldehyde + NADPH + H(+) => (E)-sinapyl alcohol + NADP(+) [RHEA:45704] PMID:19116760
  (E)-4-coumaraldehyde + NADPH + H(+) => (E)-4-coumaroyl alcohol + NADP(+) [RHEA:45724] PMID:19116760
  (E)-caffeyl aldehyde + NADPH + H(+) => (E)-caffeyl alcohol + NADP(+) [RHEA:45728] PMID:19116760
  Cofactors: Zn(2+)
  Evidence for the pathway: experimental (PMID:19116760)
Member: Probable cinnamyl alcohol dehydrogenase 8A, gene CAD8A (Os09g0399800), UniProt Q6ERX1, EC 1.1.1.195
  (E)-cinnamaldehyde + NADPH + H(+) => (E)-cinnamyl alcohol + NADP(+) [RHEA:10392]
  (E)-coniferaldehyde + NADPH + H(+) => (E)-coniferol + NADP(+) [RHEA:22444]
  (E)-sinapaldehyde + NADPH + H(+) => (E)-sinapyl alcohol + NADP(+) [RHEA:45704]
  (E)-4-coumaraldehyde + NADPH + H(+) => (E)-4-coumaroyl alcohol + NADP(+) [RHEA:45724]
  (E)-caffeyl aldehyde + NADPH + H(+) => (E)-caffeyl alcohol + NADP(+) [RHEA:45728]
  Cofactors: Zn(2+)
  Function: Involved in lignin biosynthesis. Catalyzes the final step specific for the production of lignin monomers. Catalyzes the NADPH-dependent reduction of coniferaldehyde, 5-hydroxyconiferaldehyde, sinapaldehyde, 4-coumaraldehyde and caffeyl aldehyde to their respective alcohols.
  Evidence for the pathway: by similarity
Member: Probable cinnamyl alcohol dehydrogenase 8B, gene CAD8B (Os09g0400000), UniProt Q6ERW9, EC 1.1.1.195
  (E)-cinnamaldehyde + NADPH + H(+) => (E)-cinnamyl alcohol + NADP(+) [RHEA:10392]
  (E)-coniferaldehyde + NADPH + H(+) => (E)-coniferol + NADP(+) [RHEA:22444]
  (E)-sinapaldehyde + NADPH + H(+) => (E)-sinapyl alcohol + NADP(+) [RHEA:45704]
  (E)-4-coumaraldehyde + NADPH + H(+) => (E)-4-coumaroyl alcohol + NADP(+) [RHEA:45724]
  (E)-caffeyl aldehyde + NADPH + H(+) => (E)-caffeyl alcohol + NADP(+) [RHEA:45728]
  Cofactors: Zn(2+)
  Evidence for the pathway: by similarity
Member: Probable cinnamyl alcohol dehydrogenase 8C, gene CAD8C (Os09g0400300), UniProt Q6ERW7, EC 1.1.1.195
  (E)-cinnamaldehyde + NADPH + H(+) => (E)-cinnamyl alcohol + NADP(+) [RHEA:10392]
  (E)-coniferaldehyde + NADPH + H(+) => (E)-coniferol + NADP(+) [RHEA:22444]
  (E)-sinapaldehyde + NADPH + H(+) => (E)-sinapyl alcohol + NADP(+) [RHEA:45704]
  (E)-4-coumaraldehyde + NADPH + H(+) => (E)-4-coumaroyl alcohol + NADP(+) [RHEA:45724]
  (E)-caffeyl aldehyde + NADPH + H(+) => (E)-caffeyl alcohol + NADP(+) [RHEA:45728]
  Cofactors: Zn(2+)
  Function: Involved in lignin biosynthesis. Catalyzes the final step specific for the production of lignin monomers. Catalyzes the NADPH-dependent reduction of coniferaldehyde, 5-hydroxyconiferaldehyde, sinapaldehyde, 4-coumaraldehyde and caffeyl aldehyde to their respective alcohols.
  Evidence for the pathway: by similarity
Member: Probable cinnamyl alcohol dehydrogenase 8D, gene CAD8D (Os09g0400400), UniProt Q6ERW5, EC 1.1.1.195
  (E)-cinnamaldehyde + NADPH + H(+) => (E)-cinnamyl alcohol + NADP(+) [RHEA:10392]
  (E)-coniferaldehyde + NADPH + H(+) => (E)-coniferol + NADP(+) [RHEA:22444]
  (E)-sinapaldehyde + NADPH + H(+) => (E)-sinapyl alcohol + NADP(+) [RHEA:45704]
  (E)-4-coumaraldehyde + NADPH + H(+) => (E)-4-coumaroyl alcohol + NADP(+) [RHEA:45724]
  (E)-caffeyl aldehyde + NADPH + H(+) => (E)-caffeyl alcohol + NADP(+) [RHEA:45728]
  Cofactors: Zn(2+)
  Evidence for the pathway: by similarity
Member: Probable cinnamyl alcohol dehydrogenase 9, gene CAD9 (Os03g0223200), UniProt Q10PS6, EC 1.1.1.195
  (E)-cinnamaldehyde + NADPH + H(+) => (E)-cinnamyl alcohol + NADP(+) [RHEA:10392]
  (E)-coniferaldehyde + NADPH + H(+) => (E)-coniferol + NADP(+) [RHEA:22444]
  (E)-sinapaldehyde + NADPH + H(+) => (E)-sinapyl alcohol + NADP(+) [RHEA:45704]
  (E)-4-coumaraldehyde + NADPH + H(+) => (E)-4-coumaroyl alcohol + NADP(+) [RHEA:45724]
  (E)-caffeyl aldehyde + NADPH + H(+) => (E)-caffeyl alcohol + NADP(+) [RHEA:45728]
  Cofactors: Zn(2+)
  Function: Involved in lignin biosynthesis. Catalyzes the final step specific for the production of lignin monomers. Catalyzes the NADPH-dependent reduction of coniferaldehyde, 5-hydroxyconiferaldehyde, sinapaldehyde, 4-coumaraldehyde and caffeyl aldehyde to their respective alcohols.
  Evidence for the pathway: by similarity
Member: Cinnamoyl-CoA reductase 1, gene CCR1 (Os02g0808800), UniProt Q6K9A2, EC 1.2.1.44
  (E)-cinnamaldehyde + NADP(+) + CoA = (E)-cinnamoyl-CoA + NADPH + H(+) [RHEA:10620] PMID:16380417
  Regulation: Activated by the small GTPase RAC1.
  Location: Cytoplasm
  Evidence for the pathway: curator inference
